AMP biosynthesis via salvage pathway in Thermoanaerobacter sp. (strain X514)

Class: Purine metabolism

Sub-pathway: AMP from ADP
Step 1 of 1: Adenylate kinase, gene adk (Teth514_0887), UniProt B0K5R3, EC 2.7.4.3
  AMP + ATP = 2 ADP [RHEA:12973]
  Location: Cytoplasm
  Function: Catalyzes the reversible transfer of the terminal phosphate group between ATP and AMP. Plays an important role in cellular energy homeostasis and in adenine nucleotide metabolism.
  Evidence for the pathway: by sequence model

Sub-pathway: AMP from adenine
Step 1 of 1: Adenine phosphoribosyltransferase, gene apt (Teth514_1466), UniProt B0K0N0, EC 2.4.2.7
  AMP + diphosphate = 5-phospho-alpha-D-ribose 1-diphosphate + adenine [RHEA:16609]
  Location: Cytoplasm
  Function: Catalyzes a salvage reaction resulting in the formation of AMP, that is energically less costly than de novo synthesis.
  Evidence for the pathway: by sequence model
